Viral mRNA Translation

Organism: Homo sapiens
Source: Reactome R-HSA-192823

Parent pathway: Influenza Viral RNA Transcription and Replication

Spliced and unspliced viral mRNA in the cytoplasm are translated by host cell ribosomal translation machinery (reviewed in Kash, 2006). At least ten viral proteins are synthesized: HA, NA, PB1, PB2, PA, NP, NS1, NEP/NS2, M1, and M2. Viral mRNA translation is believed to be enhanced by conserved 5'UTR sequences that interact with the ribosomal machinery and at least one cellular RNA-binding protein, G-rich sequence factor 1 (GRSF-1), has been found to specifically interact with the viral 5' UTRs. (Park, 1995; Park, 1999). The viral NS1 protein and the cellular protein P58(IPK) enhance viral translation indirectly by preventing the activation of the translational inhibitor PKR (Salvatore, 2002; Goodman, 2006). The viral NS1 protein has also been proposed to specifically enhance translation through interaction with host poly(A)-binding protein 1 (PABP1) (Burgui, 2003). Simultaneously, host cell protein synthesis is downregulated in influenza virus infection through still uncharacterized mechanisms (Katze, 1986; Garfinkel, 1992; Kash, 2006). In most human influenza A strains (such as PR8), the PB1 mRNA segment is capable of producing a second protein, PB1-F2, from a short +1 open reading frame initiating downstream of the PB1 ORF initiation codon (Chen, 2001).
References, PMID: 17166899, 10359774, 3023655, 14645908, 7499349, 16630668, 11773396, 12239318, 11726970, 1577765

Steps (the source gives no order):

Step 1: Synthesis of PB1-F2
For most influenza A strains (such as PR8), the PB1 mRNA segment produces a second protein, PB1-F2, from the +1 open reading frame (Chen, 2001). PB1-F2 is a pro-apoptotic, mitochondria-localized protein (Chen, 2001; Gibbs, 2003) that oligomerizes (Bruns, 2007) and sensitizes cells to death in concert with the mitochondrial ANT3 and VDAC proteins (Zamarin, 2005).
Equation: PB1 mRNA (Unknown) + Aminoacyl-tRNA → PB1-F2
Compartment: cytosol
Catalysed by: 80S ribosome, translation elongation factor activity
Where:
  Aminoacyl-tRNA = any of Ala-tRNA(Ala), Arg-tRNA(Arg), Asn-tRNA(Asn), Asp-tRNA(Asp), Cys-tRNA(Cys), Gln-tRNA(Gln), Glu-tRNA(Glu), Gly-tRNA(Gly), His-tRNA(His), Ile-tRNA(Ile), Leu-tRNA(Leu), Lys-tRNA(Lys), Met-tRNA(Met), Phe-tRNA(Phe), Pro-tRNA(Pro), Ser-tRNA(Ser), Thr-tRNA(Thr), Trp-tRNA(Trp), Tyr-tRNA(Tyr), Val-tRNA(Val)
  80S ribosome = complex of 60S ribosomal complex, 40S ribosomal complex
  60S ribosomal complex = complex of RPL29, RPL10A, RPL38, RPL27, RPL23, 5S rRNA (V00589), RPL37, RPL8, RPL34, RPL7, 28S rRNA (M11167), 5.8S rRNA (J01866), RPL3,RPL3L, RPL12, RPL18A, RPL17, RPL14, RPL19, RPL31, RPL24, RPL10,RPL10L, RPL35A, RPL11, RPL9, RPL21, RPL7A, RPL36, RPL6, RPL27A(2-148), RPL32, RPLP1, RPL26,RPL26L1, RPL13A, RPL36A,RPL36AL, RPL23A, RPL5, RPL28, RPL40 (UBA52), RPL18, RPL35, RPL15, RPL37A, RPL4, RPL22,RPL22L1, RPL13, RPL30, RPL41, RPLP0, RPLP2, RPL39,RPL39L
  RPL3,RPL3L = any of RPL3, RPL3L
  RPL10,RPL10L = any of RPL10, RPL10L
  RPL26,RPL26L1 = any of RPL26, RPL26L1
  RPL36A,RPL36AL = any of RPL36A, RPL36AL
  RPL22,RPL22L1 = any of RPL22, RPL22L1
  RPL39,RPL39L = any of RPL39, RPL39L
  40S ribosomal complex = complex of RPS13, RPS14, RPS7, RPS3, RPS20, RPS29, RPS18, RPS26, RPS19, RPS8, RPS12, RPS27A(77-156), RPS15A, RPS21, RPS28, FAU, RPS24, RPS6, RPS25, RPS4X,RPS4Y1,RPS4Y2, RPS9, RPS23, RPS5, RPS17, RPS16, RPS3A, RPS27,RPS27L, 18S rRNA (X03205), RPS15, RPSA, RPS11, RPS10, RPS2(1-293)
  RPS4X,RPS4Y1,RPS4Y2 = any of RPS4X, RPS4Y1, RPS4Y2
  RPS27,RPS27L = any of RPS27, RPS27L
References, PMID: 16201016, 12805420, 17052982, 11726970

Step 2: Viral Protein Synthesis
Spliced and unspliced viral mRNA exported into the cytoplasm are translated by the host cell ribosomal translation machinery (reviewed in Kash, 2006). At least ten viral proteins are synthesized: HA, NA, PB1, PB2, PA, NP, NS1, NEP/NS2 (from spliced NS mRNA), M1, and M2 (from spliced M mRNA). The abundance of each of these proteins is thought to be controlled by differential mRNA abundances and stability (Tekamp, 1980; Hatada, 1989). As the localization of the nascent polypeptides is different between viral proteins with transmembrane domains (HA, NA and M2, which translocate to the ER and are transported through the Golgi to the plasma membrane) and soluble viral proteins (such as NP, the polymerase subunits, and NS1), mechanisms linking the translation of particular viral mRNA with subsequent protein localization rely on signal sequences recognized by the cell.
Equation: viral mRNA [cytosol] + Aminoacyl-tRNA [cytosol] → Viral Proteins [endoplasmic reticulum membrane] + Viral Proteins [endoplasmic reticulum membrane]
Catalysed by: 80S ribosome [cytosol], translation elongation factor activity
Activated by: GRSF1 [cytosol] | NS1 [cytosol] | DNAJC3 [cytosol]
Where:
  viral mRNA = any of HA mRNA (Unknown), M1 mRNA (Unknown), M2 mRNA (Unknown), NA mRNA (Unknown), NP mRNA (Unknown), NS1 mRNA, NS2 mRNA (Unknown), PB1 mRNA (Unknown), PA mRNA (Unknown), PB2 mRNA (Unknown)
  Viral Proteins = complex of NP, M1, M2, PB1, NEP/NS2, PB2, NS1, PA
References, PMID: 17166899, 16630668, 7365471, 2760014
Leads on, in another pathway, to: NS1 binds MLKL (in Microbial modulation of RIPK1-mediated regulated necrosis)

Participating genes (94): DNAJC3, FAU, GRSF1, J01866, M11167, RPL10, RPL10A, RPL10L, RPL11, RPL12, RPL13, RPL13A, RPL14, RPL15, RPL17, RPL18, RPL18A, RPL19, RPL21, RPL22, RPL22L1, RPL23, RPL23A, RPL24, RPL26, RPL26L1, RPL27, RPL27A, RPL28, RPL29, RPL3, RPL30, RPL31, RPL32, RPL34, RPL35, RPL35A, RPL36, RPL36A, RPL36AL, RPL37, RPL37A, RPL38, RPL39, RPL39L, RPL3L, RPL4, RPL41, RPL5, RPL6, RPL7, RPL7A, RPL8, RPL9, RPLP0, RPLP1, RPLP2, RPS10, RPS11, RPS12, RPS13, RPS14, RPS15, RPS15A, RPS16, RPS17, RPS18, RPS19, RPS2, RPS20, RPS21, RPS23, RPS24, RPS25, RPS26, RPS27, RPS27A, RPS27L, RPS28, RPS29, RPS3, RPS3A, RPS4X, RPS4Y1, RPS4Y2, RPS5, RPS6, RPS7, RPS8, RPS9, RPSA, UBA52, V00589, X03205
Influenza A virus genes: NS, Unknown
Influenza A virus (A/Puerto Rico/8/1934(H1N1)) genes: HA, M, NA, NP, NS, PA, PB1, PB2